Reaction catalysed:
- 4-CDP-2-C-methyl-D-erythritol 2-phosphate = 2-C-methyl-D-erythritol 2,4-cyclic diphosphate + CMP
Rhea reactions: 4-CDP-2-C-methyl-D-erythritol 2-phosphate = 2-C-methyl-D-erythritol 2,4-cyclic diphosphate + CMP (RHEA:23864)
Cofactors recorded on its proteins: a divalent metal cation (527)
Pathways recorded on its proteins:
- Isoprenoid biosynthesis; isopentenyl diphosphate biosynthesis via DXP pathway; isopentenyl diphosphate from 1-deoxy-D-xylulose 5-phosphate (621)

Swiss-Prot proteins (527 in 527 organisms):
- Acaryochloris marina (strain MBIC 11017): ispF (B0CBC9)
- Acidothermus cellulolyticus (strain ATCC 43068 / DSM 8971 / 11B): ispF (A0LQZ7)
- Acinetobacter baumannii (strain AB0057): ispF (B7I9W0)
- Acinetobacter baumannii (strain AB307-0294): ispF (B7H1F3)
- Acinetobacter baumannii (strain ACICU): ispF (B2I336)
- Acinetobacter baumannii (strain ATCC 17978 / DSM 105126 / CIP 53.77 / LMG 1025 / NCDC KC755 / 5377): ispF (A3M665)
- Acinetobacter baumannii (strain AYE): ispF (B0V6G3)
- Acinetobacter baumannii (strain SDF): ispF (B0VMT6)
- Acinetobacter baylyi (strain ATCC 33305 / BD413 / ADP1): ispF (Q6FAU4)
- Actinobacillus pleuropneumoniae serotype 3 (strain JL03): ispF (B0BP83)
- Actinobacillus pleuropneumoniae serotype 5b (strain L20): ispF (A3N0G3)
- Actinobacillus pleuropneumoniae serotype 7 (strain AP76): ispF (B3H1E2)
- Actinobacillus succinogenes (strain ATCC 55618 / DSM 22257 / CCUG 43843 / 130Z): ispF (A6VQY0)
- Agathobacter rectalis (strain ATCC 33656 / DSM 3377 / JCM 17463 / KCTC 5835 / VPI 0990) (Eubacterium rectale): ispF (C4Z8W9)
- Agrobacterium fabrum (strain C58 / ATCC 33970) (Agrobacterium tumefaciens (strain C58)): ispDF (Q8UFF4)
- Akkermansia muciniphila (strain ATCC BAA-835 / DSM 22959 / JCM 33894 / BCRC 81048 / CCUG 64013 / CIP 107961 / Muc): ispF (B2URI3)
- Albidiferax ferrireducens (strain ATCC BAA-621 / DSM 15236 / T118) (Rhodoferax ferrireducens): ispDF (Q21YT7)
- Alcanivorax borkumensis (strain ATCC 700651 / DSM 11573 / NCIMB 13689 / SK2): ispF (Q0VQD3)
- Aliarcobacter butzleri (strain RM4018) (Arcobacter butzleri): ispDF (A8ER37)
- Aliivibrio fischeri (strain ATCC 700601 / ES114) (Vibrio fischeri): ispF (Q5E329)
- Aliivibrio fischeri (strain MJ11) (Vibrio fischeri): ispF (B5FAF6)
- Aliivibrio salmonicida (strain LFI1238) (Vibrio salmonicida (strain LFI1238)): ispF (B6EKL5)
- Alkalilimnicola ehrlichii (strain ATCC BAA-1101 / DSM 17681 / MLHE-1): ispF (Q0A7K7)
- Alkaliphilus metalliredigens (strain QYMF): ispF (A6TWK9)
- Alkaliphilus oremlandii (strain OhILAs) (Clostridium oremlandii (strain OhILAs)): ispF (A8MLB2)
- Anaeromyxobacter dehalogenans (strain 2CP-C): ispDF (Q2IQG8)
- Anaeromyxobacter sp. (strain Fw109-5): ispDF (A7HDA2)
- Anaplasma marginale (strain St. Maries): ispF (Q5P993)
- Anaplasma phagocytophilum (strain HZ): ispF (Q2GIK8)
- Aquifex aeolicus (strain VF5): ispF (O67089)
- Arabidopsis thaliana (Mouse-ear cress): ISPF (Q9CAK8)
- Aromatoleum aromaticum (strain DSM 19018 / LMG 30748 / EbN1) (Azoarcus sp. (strain EbN1)): ispF (Q5NYK0)
- Azoarcus olearius: ispF (A1K645)
- Azobacteroides pseudotrichonymphae genomovar. CFP2: ispF (B6YRV8)
- Azorhizobium caulinodans (strain ATCC 43989 / DSM 5975 / JCM 20966 / LMG 6465 / NBRC 14845 / NCIMB 13405 / ORS 571): ispDF (A8IBL6)
- Azotobacter vinelandii (strain DJ / ATCC BAA-1303): ispF (C1DSS0)
- Bacillus anthracis: ispF (Q81VV4)
- Bacillus anthracis (strain A0248): ispF (C3P9N2)
- Bacillus anthracis (strain CDC 684 / NRRL 3495): ispF (C3LJ59)
- Bacillus cereus (strain 03BB102): ispF (C1ET16)
- Bacillus cereus (strain AH187): ispF (B7HQS1)
- Bacillus cereus (strain AH820): ispF (B7JK94)
- Bacillus cereus (strain ATCC 10987 / NRS 248): ispF (Q73FC0)
- Bacillus cereus (strain ATCC 14579 / DSM 31 / CCUG 7414 / JCM 2152 / NBRC 15305 / NCIMB 9373 / NCTC 2599 / NRRL B-3711): ispF (Q81J62)
- Bacillus cereus (strain B4264): ispF (B7HJ25)
- Bacillus cereus (strain G9842): ispF (B7ISZ6)
- Bacillus cereus (strain Q1): ispF (B9IZH1)
- Bacillus cereus (strain ZK / E33L): ispF (Q63HB3)
- Bacillus cytotoxicus (strain DSM 22905 / CIP 110041 / 391-98 / NVH 391-98): ispF (A7GJZ8)
- Bacillus licheniformis (strain ATCC 14580 / DSM 13 / JCM 2505 / CCUG 7422 / NBRC 12200 / NCIMB 9375 / NCTC 10341 / NRRL NRS-1264 / Gibson 46): ispF (Q65PD1)
- Bacillus mycoides (strain KBAB4) (Bacillus weihenstephanensis): ispF (A9VN99)
- Bacillus pumilus (strain SAFR-032): ispF (A8F959)
- Bacillus subtilis (strain 168): ispF (Q06756)
- Bacillus thuringiensis (strain Al Hakam): ispF (A0R8F8)
- Bacillus thuringiensis subsp. konkukian (strain 97-27): ispF (Q6HPT1)
- Bacillus velezensis (strain DSM 23117 / BGSC 10A6 / LMG 26770 / FZB42) (Bacillus amyloliquefaciens subsp. plantarum): ispF (A7Z0L3)
- Bacteroides fragilis (strain ATCC 25285 / DSM 2151 / CCUG 4856 / JCM 11019 / LMG 10263 / NCTC 9343 / Onslow / VPI 2553 / EN-2): ispF (Q5L8X2)
- Bacteroides fragilis (strain YCH46): ispF (Q64P34)
- Bacteroides thetaiotaomicron (strain ATCC 29148 / DSM 2079 / JCM 5827 / CCUG 10774 / NCTC 10582 / VPI-5482 / E50): ispF (Q8A0Y7)
- Bartonella bacilliformis (strain ATCC 35685 / KC583 / Herrer 020/F12,63): ispDF (A1USA2)
- Bartonella henselae (strain ATCC 49882 / DSM 28221 / CCUG 30454 / Houston 1) (Rochalimaea henselae): ispDF (Q6G3Z8)
- Bartonella quintana (strain Toulouse) (Rochalimaea quintana): ispDF (Q6G164)
- Bartonella tribocorum (strain DSM 28219 / CCUG 45778 / CIP 105476 / IBS 506): ispDF (A9IS87)
- Bifidobacterium longum (strain NCC 2705): ispF (Q8G5L2)
- Bifidobacterium longum subsp. infantis (strain ATCC 15697 / DSM 20088 / JCM 1222 / NCTC 11817 / S12): ispF (B7GT04)
- Blochmanniella pennsylvanica (strain BPEN): ispF (Q493M8)
- Bordetella avium (strain 197N): ispF (Q2KUX6)
- Bordetella bronchiseptica (strain ATCC BAA-588 / NCTC 13252 / RB50) (Alcaligenes bronchisepticus): ispF (Q7WCW4)
- Bordetella parapertussis (strain 12822 / ATCC BAA-587 / NCTC 13253): ispF (Q7W5D0)
- Bordetella pertussis (strain Tohama I / ATCC BAA-589 / NCTC 13251): ispF (Q7VZN1)
- Bordetella petrii (strain ATCC BAA-461 / DSM 12804 / CCUG 43448 / CIP 107267 / Se-1111R): ispF (A9II47)
- Brachyspira hyodysenteriae (strain ATCC 49526 / WA1): ispF (C0R0Y4)
- Bradyrhizobium diazoefficiens (strain JCM 10833 / BCRC 13528 / IAM 13628 / NBRC 14792 / USDA 110): ispDF (Q89LQ8)
- Bradyrhizobium sp. (strain BTAi1 / ATCC BAA-1182): ispDF (A5EIY9)
- Bradyrhizobium sp. (strain ORS 278): ispDF (A4YUQ7)
- Brucella abortus (strain 2308): ispDF (Q2YPW1)
- Brucella abortus biovar 1 (strain 9-941): ispDF (Q57D18)
- Brucella anthropi (strain ATCC 49188 / DSM 6882 / CCUG 24695 / JCM 21032 / LMG 3331 / NBRC 15819 / NCTC 12168 / Alc 37) (Ochrobactrum anthropi): ispDF (A6X0N1)
- Brucella melitensis biotype 1 (strain ATCC 23456 / CCUG 17765 / NCTC 10094 / 16M): ispDF (Q8YHD8)
- Brucella ovis (strain ATCC 25840 / 63/290 / NCTC 10512): ispDF (A5VQP4)
- Brucella suis biovar 1 (strain 1330): ispDF (Q8G0H4)
- Buchnera aphidicola subsp. Acyrthosiphon pisum (strain 5A): ispF (B8D9J7)
- Buchnera aphidicola subsp. Acyrthosiphon pisum (strain APS) (Acyrthosiphon pisum symbiotic bacterium): ispF (P57494)
- Buchnera aphidicola subsp. Acyrthosiphon pisum (strain Tuc7): ispF (B8D7U9)
- Buchnera aphidicola subsp. Schizaphis graminum (strain Sg): ispF (Q8K9D7)
- Burkholderia ambifaria (strain ATCC BAA-244 / DSM 16087 / CCUG 44356 / LMG 19182 / AMMD) (Burkholderia cepacia (strain AMMD)): ispF (Q0BED7)
- Burkholderia ambifaria (strain MC40-6): ispF (B1YS10)
- Burkholderia cenocepacia (strain ATCC BAA-245 / DSM 16553 / LMG 16656 / NCTC 13227 / J2315 / CF5610) (Burkholderia cepacia (strain J2315)): ispF (B4EC22)
- Burkholderia cenocepacia (strain HI2424): ispF (A0K866)
- Burkholderia lata (strain ATCC 17760 / DSM 23089 / LMG 22485 / NCIMB 9086 / R18194 / 383): ispF (Q39FB9)
- Burkholderia mallei (strain ATCC 23344): ispF (Q62JI6)
- Burkholderia mallei (strain NCTC 10229): ispF (A2SBD7)
- Burkholderia mallei (strain NCTC 10247): ispF (A3MKM3)
- Burkholderia mallei (strain SAVP1): ispF (A1V4Z9)
- Burkholderia multivorans (strain ATCC 17616 / 249): ispF (A9AIT6)
- Burkholderia orbicola (strain AU 1054): ispF (Q1BHA4)
- Burkholderia orbicola (strain MC0-3): ispF (B1JTX0)
- Burkholderia pseudomallei (strain 1106a): ispF (A3NWD9)
- Burkholderia pseudomallei (strain 1710b): ispF (Q3JRA0)
- Burkholderia pseudomallei (strain 668): ispF (A3NAL8)
- Burkholderia pseudomallei (strain K96243): ispF (Q63T71)
- Burkholderia thailandensis (strain ATCC 700388 / DSM 13276 / CCUG 48851 / CIP 106301 / E264): ispF (Q2SWT5)
- Burkholderia vietnamiensis (strain G4 / LMG 22486) (Burkholderia cepacia (strain R1808)): ispF (A4JF19)
- Caldanaerobacter subterraneus subsp. tengcongensis (strain DSM 15242 / JCM 11007 / NBRC 100824 / MB4) (Thermoanaerobacter tengcongensis): ispF (Q8R7S8)
- Caldicellulosiruptor bescii (strain ATCC BAA-1888 / DSM 6725 / KCTC 15123 / Z-1320) (Anaerocellum thermophilum): ispF (B9MRD4)
- Caldicellulosiruptor saccharolyticus (strain ATCC 43494 / DSM 8903 / Tp8T 6331): ispF (A4XJU4)
- Campylobacter concisus (strain 13826): ispDF (A7ZCQ2)
- Campylobacter curvus (strain 525.92): ispDF (A7GZI1)
- Campylobacter fetus subsp. fetus (strain 82-40): ispDF (A0RN28)
- Campylobacter hominis (strain ATCC BAA-381 / DSM 21671 / CCUG 45161 / LMG 19568 / NCTC 13146 / CH001A): ispDF (A7I1V2)
- Campylobacter jejuni (strain RM1221): ispDF (Q5HSI4)
- Campylobacter jejuni subsp. doylei (strain ATCC BAA-1458 / RM4099 / 269.97): ispDF (A7H5V8)
- Campylobacter jejuni subsp. jejuni serotype O:2 (strain ATCC 700819 / NCTC 11168): ispDF (Q9PM68)
- Campylobacter jejuni subsp. jejuni serotype O:23/36 (strain 81-176): ispDF (A1W1K9)
- Campylobacter jejuni subsp. jejuni serotype O:6 (strain 81116 / NCTC 11828): ispDF (A8FNR8)
- Campylobacter lari (strain RM2100 / D67 / ATCC BAA-1060): ispDF (B9KEX3)
- Carboxydothermus hydrogenoformans (strain ATCC BAA-161 / DSM 6008 / Z-2901): ispF (Q3A9N8)
- Catharanthus roseus (Madagascar periwinkle) (Vinca rosea): ISPF (Q9M4W3)
- Caulobacter vibrioides (strain ATCC 19089 / CIP 103742 / CB 15) (Caulobacter crescentus): ispDF (Q9A7I5)
- Caulobacter vibrioides (strain NA1000 / CB15N) (Caulobacter crescentus): ispDF (B8GW85)
- Cellvibrio japonicus (strain Ueda107) (Pseudomonas fluorescens subsp. cellulosa): ispF (B3PJB0)
- Cereibacter sphaeroides (strain ATCC 17023 / DSM 158 / JCM 6121 / CCUG 31486 / LMG 2827 / NBRC 12203 / NCIMB 8253 / ATH 2.4.1.) (Rhodobacter sphaeroides): ispF (Q3J2K8)
- Cereibacter sphaeroides (strain ATCC 17025 / ATH 2.4.3) (Rhodobacter sphaeroides): ispF (A4WSL4)
- Cereibacter sphaeroides (strain ATCC 17029 / ATH 2.4.9) (Rhodobacter sphaeroides): ispF (A3PJQ4)
- Cereibacter sphaeroides (strain KD131 / KCTC 12085) (Rhodobacter sphaeroides): ispF (B9KSH9)
- Chelativorans sp. (strain BNC1): ispDF (Q11HV9)
- Chlamydia abortus (strain DSM 27085 / S26/3) (Chlamydophila abortus): ispF (Q5L6S2)
- Chlamydia caviae (strain ATCC VR-813 / DSM 19441 / 03DC25 / GPIC) (Chlamydophila caviae): ispF (Q824F7)
- Chlamydia felis (strain Fe/C-56) (Chlamydophila felis): ispF (Q253F4)
- Chlamydia muridarum (strain MoPn / Nigg): ispF (Q9PJV8)
- Chlamydia pneumoniae (Chlamydophila pneumoniae): ispF (Q9Z805)
- Chlamydia trachomatis serovar A (strain ATCC VR-571B / DSM 19440 / HAR-13): ispF (Q3KLR6)
- Chlamydia trachomatis serovar D (strain ATCC VR-885 / DSM 19411 / UW-3/Cx): ispF (O84441)
- Chlamydia trachomatis serovar L2 (strain ATCC VR-902B / DSM 19102 / 434/Bu): ispF (B0B806)
- Chlamydia trachomatis serovar L2b (strain UCH-1/proctitis): ispF (B0BC71)
- Chlorobaculum parvum (strain DSM 263 / NCIMB 8327) (Chlorobium vibrioforme subsp. thiosulfatophilum): ispF (B3QPS3)
- Chlorobaculum tepidum (strain ATCC 49652 / DSM 12025 / NBRC 103806 / TLS) (Chlorobium tepidum): ispF (Q8KC25)
- Chlorobium chlorochromatii (strain CaD3): ispF (Q3APP2)
- Chlorobium luteolum (strain DSM 273 / BCRC 81028 / 2530) (Pelodictyon luteolum): ispF (Q3B2H9)
- Chlorobium phaeobacteroides (strain BS1): ispF (B3EMU1)
- Chlorobium phaeobacteroides (strain DSM 266 / SMG 266 / 2430): ispF (A1BE20)
- Chlorobium phaeovibrioides (strain DSM 265 / 1930) (Prosthecochloris vibrioformis (strain DSM 265)): ispF (A4SFZ0)
- Chloroherpeton thalassium (strain ATCC 35110 / GB-78): ispF (B3QV82)
- Chromobacterium violaceum (strain ATCC 12472 / DSM 30191 / JCM 1249 / CCUG 213 / NBRC 12614 / NCIMB 9131 / NCTC 9757 / MK): ispF (Q7NYL5)
- Chromohalobacter israelensis (strain ATCC BAA-138 / DSM 3043 / CIP 106854 / NCIMB 13768 / 1H11) (Chromohalobacter salexigens): ispF (Q1QU74)
- Citrobacter koseri (strain ATCC BAA-895 / CDC 4225-83 / SGSC4696): ispF (A8ANW0)
- Clavibacter michiganensis subsp. michiganensis (strain NCPPB 382): ispDF (A5CTY4)
- Clostridioides difficile (strain 630) (Peptoclostridium difficile): ispF (Q18CD3)
- Clostridium acetobutylicum (strain ATCC 824 / DSM 792 / JCM 1419 / IAM 19013 / LMG 5710 / NBRC 13948 / NRRL B-527 / VKM B-1787 / 2291 / W): ispF (Q97LX0)
- Clostridium beijerinckii (strain ATCC 51743 / NCIMB 8052) (Clostridium acetobutylicum): ispF (A6LQ55)
- Clostridium botulinum (strain 657 / Type Ba4): ispF (C3KXW6)
- Clostridium botulinum (strain ATCC 19397 / Type A): ispF (A7FQ95)
- Clostridium botulinum (strain Alaska E43 / Type E3): ispF (B2UYW8)
- Clostridium botulinum (strain Eklund 17B / Type B): ispF (B2TIU0)
- Clostridium botulinum (strain Hall / ATCC 3502 / NCTC 13319 / Type A): ispF (A5HXW3)
- Clostridium botulinum (strain Kyoto / Type A2): ispF (C1FQ26)
- Clostridium botulinum (strain Langeland / NCTC 10281 / Type F): ispF (A7G9H1)
- Clostridium botulinum (strain Loch Maree / Type A3): ispF (B1KRX5)
- Clostridium botulinum (strain Okra / Type B1): ispF (B1ID41)
- Clostridium kluyveri (strain ATCC 8527 / DSM 555 / NBRC 12016 / NCIMB 10680 / K1): ispF (A5N3R3)
- Clostridium kluyveri (strain NBRC 12016): ispF (B9DXE4)
- Clostridium novyi (strain NT): ispF (A0Q3K0)
- Clostridium perfringens (strain 13 / Type A): ispF (Q8XI08)
- Clostridium perfringens (strain ATCC 13124 / DSM 756 / JCM 1290 / NCIMB 6125 / NCTC 8237 / Type A): ispF (Q0TMY4)
- Clostridium perfringens (strain SM101 / Type A): ispF (Q0SQN0)
- Clostridium tetani (strain Massachusetts / E88): ispF (Q899E9)
- Colwellia psychrerythraea (strain 34H / ATCC BAA-681) (Vibrio psychroerythus): ispF (Q487E8)
- Corynebacterium diphtheriae (strain ATCC 700971 / NCTC 13129 / Biotype gravis): ispF (Q6NFC2)
- Corynebacterium efficiens (strain DSM 44549 / YS-314 / AJ 12310 / JCM 11189 / NBRC 100395): ispF (Q8FMI4)
- Corynebacterium glutamicum (strain ATCC 13032 / DSM 20300 / JCM 1318 / BCRC 11384 / CCUG 27702 / LMG 3730 / NBRC 12168 / NCIMB 10025 / NRRL B-2784 / 534): ispF (Q8NMB9)
- Corynebacterium glutamicum (strain R): ispF (A4QH59)
- Corynebacterium jeikeium (strain K411): ispF (Q4JXJ6)
- Corynebacterium urealyticum (strain ATCC 43042 / DSM 7109): ispF (B1VIQ0)
- Cronobacter sakazakii (strain ATCC BAA-894) (Enterobacter sakazakii): ispF (A7MJ58)
- Cupriavidus metallidurans (strain ATCC 43123 / DSM 2839 / NBRC 102507 / CH34) (Ralstonia metallidurans): ispF (Q1LLZ4)
- Cupriavidus necator (strain ATCC 17699 / DSM 428 / KCTC 22496 / NCIMB 10442 / H16 / Stanier 337) (Ralstonia eutropha): ispF (Q0KBM9)
- Cupriavidus pinatubonensis (strain JMP 134 / LMG 1197) (Cupriavidus necator (strain JMP 134)): ispF (Q472F1)
- Cupriavidus taiwanensis (strain DSM 17343 / BCRC 17206 / CCUG 44338 / CIP 107171 / LMG 19424 / R1) (Ralstonia taiwanensis (strain LMG 19424)): ispF (B3R4U4)
- Cutibacterium acnes (strain DSM 16379 / KPA171202) (Propionibacterium acnes): ispF (Q6AAV7)
- Cyanothece sp. (strain PCC 7425 / ATCC 29141): ispF (B8HVI5)
- Cytophaga hutchinsonii (strain ATCC 33406 / DSM 1761 / CIP 103989 / NBRC 15051 / NCIMB 9469 / D465): ispF (Q11Q93)
- Dechloromonas aromatica (strain RCB): ispF (Q47EL1)
- Dehalococcoides mccartyi (strain ATCC BAA-2266 / KCTC 15142 / 195) (Dehalococcoides ethenogenes (strain 195)): ispF (Q3ZAD6)
- Dehalococcoides mccartyi (strain CBDB1): ispF (Q3ZWG5)
- Deinococcus radiodurans (strain ATCC 13939 / DSM 20539 / JCM 16871 / CCUG 27074 / LMG 4051 / NBRC 15346 / NCIMB 9279 / VKM B-1422 / R1): ispF (Q9RXS6)
- Desulfatibacillum aliphaticivorans: ispF (B8FHQ6)
- Desulfitobacterium hafniense (strain DSM 10664 / DCB-2): ispF (B8G1T9)
- Desulfitobacterium hafniense (strain Y51): ispF (Q250Q9)
- Desulforamulus reducens (strain ATCC BAA-1160 / DSM 100696 / MI-1) (Desulfotomaculum reducens): ispF (A4J0Y4)
- Desulforudis audaxviator (strain MP104C): ispDF (B1I0S9)
- Desulfosudis oleivorans (strain DSM 6200 / JCM 39069 / Hxd3) (Desulfococcus oleovorans): ispF (A9A0H0)
- Desulfotalea psychrophila (strain LSv54 / DSM 12343): ispDF (Q6ARN9)
- Dinoroseobacter shibae (strain DSM 16493 / NCIMB 14021 / DFL 12): ispDF (A8LKV5)
- Ectopseudomonas mendocina (strain ymp) (Pseudomonas mendocina): ispF (A4XWR4)
- Edwardsiella ictaluri (strain 93-146): ispF (C5BGJ0)
- Ehrlichia canis (strain Jake): ispF (Q3YT02)
- Ehrlichia chaffeensis (strain ATCC CRL-10679 / Arkansas): ispF (Q2GHV0)
- Ehrlichia ruminantium (strain Gardel): ispF (Q5FF92)
- Ehrlichia ruminantium (strain Welgevonden): ispF (Q5HC74)
- Ehrlichia sennetsu (strain ATCC VR-367 / Miyayama) (Neorickettsia sennetsu): ispF (Q2GER2)
- Endomicrobium trichonymphae: ispF (B1GYT3)
- Enterobacter sp. (strain 638): ispF (A4WDV1)
- Enterococcus faecalis (strain ATCC 700802 / V583): ispF (Q839V8)
- Erwinia tasmaniensis (strain DSM 17950 / CFBP 7177 / CIP 109463 / NCPPB 4357 / Et1/99): ispF (B2VFZ6)
- Erythrobacter litoralis (strain HTCC2594): ispDF (Q2NAE1)
- Escherichia coli (strain 55989 / EAEC): ispF (B7LEG4)
- Escherichia coli (strain ATCC 8739 / DSM 1576 / NBRC 3972 / NCIMB 8545 / WDCM 00012 / Crooks): ispF (B1IUT3)
- Escherichia coli (strain K12 / DH10B): ispF (B1XCS2)
- Escherichia coli (strain K12 / MC4100 / BW2952): ispF (C4ZZQ0)
- Escherichia coli (strain K12): ispF (P62617)
- Escherichia coli (strain SE11): ispF (B6I6D6)
- Escherichia coli (strain SMS-3-5 / SECEC): ispF (B1LQ66)
- Escherichia coli (strain UTI89 / UPEC): ispF (Q1R7U5)
- Escherichia coli O127:H6 (strain E2348/69 / EPEC): ispF (B7UHG5)
- Escherichia coli O139:H28 (strain E24377A / ETEC): ispF (A7ZQJ0)
- Escherichia coli O157:H7: ispF (P62618)
- Escherichia coli O157:H7 (strain EC4115 / EHEC): ispF (B5Z3A8)
- Escherichia coli O17:K52:H18 (strain UMN026 / ExPEC): ispF (B7N6X6)
- Escherichia coli O1:K1 / APEC: ispF (A1AEU0)
- Escherichia coli O45:K1 (strain S88 / ExPEC): ispF (B7MKM0)
- Escherichia coli O6:H1 (strain CFT073 / ATCC 700928 / UPEC): ispF (Q8FEJ6)
- Escherichia coli O6:K15:H31 (strain 536 / UPEC): ispF (Q0TEB2)
- Escherichia coli O7:K1 (strain IAI39 / ExPEC): ispF (B7NT90)
- Escherichia coli O8 (strain IAI1): ispF (B7LXF8)
- Escherichia coli O81 (strain ED1a): ispF (B7MZ47)
- Escherichia coli O9:H4 (strain HS): ispF (A8A3M5)
- Escherichia fergusonii (strain ATCC 35469 / DSM 13698 / CCUG 18766 / IAM 14443 / JCM 21226 / LMG 7866 / NBRC 102419 / NCTC 12128 / CDC 0568-73): ispF (B7LWK9)
- Finegoldia magna (strain ATCC 29328 / DSM 20472 / WAL 2508) (Peptostreptococcus magnus): ispF (B0S2Q7)
- Francisella philomiragia subsp. philomiragia (strain ATCC 25017 / CCUG 19701 / FSC 153 / O#319-036): ispF (B0TYX5)
- Francisella tularensis subsp. holarctica (strain FTNF002-00 / FTA): ispF (A7NBK5)
- Francisella tularensis subsp. holarctica (strain LVS): ispF (Q2A3Z7)
- Francisella tularensis subsp. holarctica (strain OSU18): ispF (Q0BMD2)
- Francisella tularensis subsp. mediasiatica (strain FSC147): ispF (B2SDD4)
- Francisella tularensis subsp. novicida (strain ATCC 15482 / CCUG 33449 / U112): ispF (A0Q6Y1)
- Francisella tularensis subsp. tularensis (strain FSC 198): ispF (Q14H93)
- Francisella tularensis subsp. tularensis (strain SCHU S4 / Schu 4): ispF (Q5NFU1)
- Francisella tularensis subsp. tularensis (strain WY96-3418): ispF (A4IYG6)
- Frankia alni (strain DSM 45986 / CECT 9034 / ACN14a): ispF (Q0RBN8)
- Frankia casuarinae (strain DSM 45818 / CECT 9043 / HFP020203 / CcI3): ispF (Q2J543)
- Fusobacterium nucleatum subsp. nucleatum (strain ATCC 25586 / DSM 15643 / BCRC 10681 / CIP 101130 / JCM 8532 / KCTC 2640 / LMG 13131 / VPI 4355): ispF (Q8R6E7)
- Gemmatimonas aurantiaca (strain DSM 14586 / JCM 11422 / NBRC 100505 / T-27): ispF (C1A8W3)
- Geobacillus kaustophilus (strain HTA426): ispF (Q5L432)
- Geobacillus sp. (strain WCH70): ispF (C5D3P3)
- Geobacillus thermodenitrificans (strain NG80-2): ispF (A4IJG5)
- Geobacter metallireducens (strain ATCC 53774 / DSM 7210 / GS-15): ispF (Q39ZL6)
- Geobacter sulfurreducens (strain ATCC 51573 / DSM 12127 / PCA): ispF (Q747A0)
- Geotalea daltonii (strain DSM 22248 / JCM 15807 / FRC-32) (Geobacter daltonii): ispF (B9LZW2)
- Geotalea uraniireducens (strain Rf4) (Geobacter uraniireducens): ispF (A5G939)
- Gillisella ampelina (strain ATCC BAA-846 / DSM 112012 / S4) (Agrobacterium vitis): ispDF (B9JW91)
- Glaesserella parasuis serovar 5 (strain SH0165) (Haemophilus parasuis): ispF (B8F4V8)
- Gloeobacter violaceus (strain ATCC 29082 / PCC 7421): ispF (Q7NFH8)
- Gluconobacter oxydans (strain 621H) (Gluconobacter suboxydans): ispDF (Q5FQD6)
- Granulibacter bethesdensis (strain ATCC BAA-1260 / CGDNIH1): ispDF (Q0BTD5)
- Haemophilus ducreyi (strain 35000HP / ATCC 700724): ispF (Q47956)
- Haemophilus influenzae (strain 86-028NP): ispF (Q4QMP5)
- Haemophilus influenzae (strain ATCC 51907 / DSM 11121 / KW20 / Rd): ispF (P44815)
- Haemophilus influenzae (strain PittEE): ispF (A5UE60)
- Haemophilus influenzae (strain PittGG): ispF (A5UHG0)

This is EC 4.6.1.12, 2-C-methyl-D-erythritol 2,4-cyclodiphosphate synthase.
Other names: MECDP-synthase
Class: Lyases (EC 4.-.-.-) > Phosphorus-oxygen lyases (EC 4.6.-.-) > Phosphorus-oxygen lyases (EC 4.6.1.-)
Comments:
- Forms part of an alternative nonmevalonate pathway for terpenoid biosynthesis. (part 1 of 2)
